Reaction: (R)-mandelate (CHEBI:32382) => (S)-mandelate (CHEBI:17756)

Catalytic residues:
- Glu247 (Glu247 in PDB 1mns chain A, CATH 3.20.20.120): metal ligand
- Lys166 (Lys166 in PDB 1mns chain A, CATH 3.20.20.120): electrostatic stabiliser, hydrogen bond acceptor, hydrogen bond donor, proton acceptor, proton donor
- Lys164 (Lys164 in PDB 1mns chain A, CATH 3.20.20.120): electrostatic stabiliser, hydrogen bond donor
- Asp270 (Asp270 in PDB 1mns chain A, CATH 3.20.20.120): electrostatic stabiliser, hydrogen bond acceptor, increase basicity
- His297 (His297 in PDB 1mns chain A, CATH 3.20.20.120): electrostatic stabiliser, hydrogen bond acceptor, hydrogen bond donor, proton acceptor, proton donor
- Glu317 (Glu317 in PDB 1mns chain A, CATH 3.20.20.120): electrostatic stabiliser, hydrogen bond donor, proton acceptor, proton donor
- Asp195 (Asp195 in PDB 1mns chain A, CATH 3.20.20.120): metal ligand
- Asn197 (Asn197 in PDB 1mns chain A, CATH 3.20.20.120): electrostatic stabiliser
- Glu221 (Glu221 in PDB 1mns chain A, CATH 3.20.20.120): metal ligand

Mechanism proposal 1 (rating 3 of 3): The mechanism shown in the following steps refers to the direction shown in overall reaction not in the reverse direction. Lys166 is the (S)-specific acid/base catalyst and His297 is the (R)-specific acid/base catalyst, thus in the reverse reaction, Lys166 deprotonates the (S)-mandelate and the intermediate is reprotonated from His297.
Step 1. His297 deprotonates the (R)-mandelate substrate, which results in a keto-enol tautomerisation.
Step 2. The intermediate undergoes another keto-enol tautomerisation which reprotonates the intermediate from Lys166.
Step 3. Lys166 deprotonates water, which deprotonates His297 in an inferred return step.
Chemical components: intermediate terminated, inferred reaction step, overall product formed, native state of enzyme regenerated, assisted keto-enol tautomerisation, overall reactant used, intermediate formation, proton transfer
References: (PMID:11456585); doi:10.1021/ja00077a062; (PMID:1909893); (PMID:7893689); (PMID:7893690); (PMID:8639525); (PMID:1892834); (PMID:25844917); (PMID:22264153); (PMID:26480244); (PMID:21894901); (PMID:18092808); (PMID:16853732); (PMID:14992589); doi:10.1021/bi001144t; (PMID:8987982)

The enzyme is mandelate racemase (EC 5.1.2.2), M-CSA entry 187. Reference protein: mdlA (P11444) of Pseudomonas putida (Arthrobacter siderocapsulatus).
Mandelate racemase enzymes catalyse the interconversion of the (R)- and (S)-enantiomers of mandelate, in the pathway for catabolism of mandelate. This pathway, that synthesises benzoate from, (R)-mandelate, is quite specialised, and, to date, only been identified in a small number of bacteria, including Pseudomonas putida.
